Text mining of the figure suggests these Homo sapiens genes: RAD21, SMAD4, GSK3B, MDM2, SKP2, CDC20, BUB1, BUB3, PCNA, CDC25A, CDK2, CDK7, CDK1, PLK1, CDH1, E2F1, CDC7, ORC1, ORC2, ORC4

Caption: The Cell Cycle Pathway from the KEGG Pathway hsa04110.
Paper: Analysis of Differential Expression Proteins of Paclitaxel-Treated Lung Adenocarcinoma Cell A549 Using Tandem Mass Tag-Based Quantitative Proteomics. Wanchun Zheng, et al. Onco Targets Ther. 2020;13:10297-10313. PMC7569177, F9
Pathway figure: Cell Cycle Pathway from the KEGG Pathway hsa04110
